C1b-C8y:*-C8y:C1b+C5a-C1b+C8y; C5a-C8y:O5a+*-*+N4x:C1b+C1b-C1b+C8y
KEGG reaction class RC01781 (atom-type changes at the reaction centre, the different atoms and the matched atoms)

Substrate-product pairs:
5-Aminolevulinate / Porphobilinogen

Reactions:
2 5-Aminolevulinate <=> Porphobilinogen + 2 H2O (R00036)

Pathways:
Porphyrin metabolism (rn00860)
Metabolic pathways (rn01100)
Biosynthesis of secondary metabolites (rn01110)
Microbial metabolism in diverse environments (rn01120)
Biosynthesis of cofactors (rn01240)

Orthologs:
porphobilinogen synthase [EC:4.2.1.24] (K01698)
